One subsystem of yeast-GEM, a genome-scale metabolic model of Saccharomyces cerevisiae S288C, version 9.1.1: 11 reactions and 11 genes.

1. 2-dehydropantoate 2-reductase, EC 1.1.1.169
   2-dehydropantoate + H+ + NADPH -> (R)-pantoate + NADP(+)  (cytoplasm)
   Genes: PAN5

2. pantothenate synthase, EC 6.3.2.1
   (R)-pantoate + ATP + beta-alanine -> (R)-pantothenate + AMP + diphosphate + H+  (cytoplasm)
   Genes: PAN6

3. pantothenate kinase, EC 2.7.1.33
   (R)-pantothenate + ATP -> (R)-4'-phosphopantothenic acid + ADP + H+  (cytoplasm)
   Genes: CAB1

4. phosphopantothenate-cysteine ligase, EC 6.3.2.5
   (R)-4'-phosphopantothenic acid + CTP + L-cysteine -> CMP + diphosphate + H+ + N-[(R)-4-phosphonopantothenoyl]-L-cysteine  (cytoplasm)
   Genes: CAB2

5. phosphopantothenoylcysteine decarboxylase, EC 4.1.1.36
   H+ + N-[(R)-4-phosphonopantothenoyl]-L-cysteine -> CO2 + pantetheine 4'-phosphate  (cytoplasm)
   Genes: CAB3 and SIS2 and VHS3

6. pantetheine-phosphate adenylyltransferase, EC 2.7.7.3
   ATP + H+ + pantetheine 4'-phosphate -> 3'-dephospho-CoA + diphosphate  (cytoplasm)
   Genes: CAB4
   Evidence: PMID 19266201

7. dephospho-CoA kinase
   3'-dephospho-CoA + ATP -> ADP + CoA + H+  (cytoplasm)
   Genes: CAB5

8. 3-methyl-2-oxobutanoate hydroxymethyltransferase, EC 2.1.2.11
   3-methyl-2-oxobutanoate + 5,10-methylenetetrahydrofolate + H2O -> 2-dehydropantoate + THF  (mitochondrion)
   Genes: ECM31

9. acyl carrier protein synthase, EC 2.7.8.7
   CoA + H2O -> adenosine 3',5'-bismonophosphate + 2 H+ + pantetheine 4'-phosphate  (mitochondrion)
   Genes: PPT2

10. panthetheine-phosphate adenylyltransferase
   ATP + H+ + pantetheine 4'-phosphate -> 3'-dephospho-CoA + diphosphate  (mitochondrion)

11. dephospho-CoA kinase, EC 2.7.1.24
   3'-dephospho-CoA + ATP -> ADP + CoA + H+  (mitochondrion)
   Genes: CAB5

Subsystem: Pantothenate and coa biosynthesis